Richards2016 - Genome-scale metabolic reconstruction of Methanococcus maripaludis (iMR539) (BioModels BIOMD0000001099): Acetoin, Butanediol Metabolism
Organism: Methanococcus maripaludis
3 reactions and 3 genes.

1. 2-Acetolactate carboxy-lyase, EC 4.1.1.5
   H+ + ALCTT => CO2 + ACTN  (cytosol)
   Genes: MMP0613

2. (S)-2-Aceto-2-hydroxybutanoate pyruvate-lyase (carboxylating), EC 2.2.1.6
   2-Hydroxyethyl-ThPP + 2-Oxobutyrate <=> 2-Aceto-2-hydroxybutanoate + TPP  (cytosol)
   Genes: MMP0651 and MMP0650

3. 2-Acetolactate pyruvate-lyase (carboxylating), EC 2.2.1.6
   ALCTT + TPP <=> Pyruvate + 2-Hydroxyethyl-ThPP  (cytosol)
   Genes: MMP0651 and MMP0650

Genes: MMP0613, MMP0651, MMP0650